One subsystem of Published model iMO1056, a genome-scale metabolic model of Pseudomonas aeruginosa PAO1: 2 reactions and 4 genes.
The model file names no subsystems; reactions are grouped by the subsystem or pathway that their identifiers have in BiGG, VMH, KEGG or MetaCyc, so a group may be only a fragment of its pathway.

reaction | equation | compartment | EC | gene rule | PMID
phosphoribosylglycinamide formyltransferase, irreversible | 10-Formyltetrahydrofolate + N1-(5-Phospho-D-ribosyl)glycinamide => N2-Formyl-N1-(5-phospho-D-ribosyl)glycinamide + H+ + 5,6,7,8-Tetrahydrofolate | cytosol | - | purN [PA0944] or (purT [PA3751] or ackA [PA0836]) | -
phosphoribosylaminoimidazolesuccinocarboxamide synthase | 5-amino-1-(5-phospho-D-ribosyl)imidazole-4-carboxylate + L-Aspartate + ATP <=> (S)-2-[5-Amino-1-(5-phospho-D-ribosyl)imidazole-4-carboxamido]succinate + ADP + H+ + Phosphate | cytosol | - | purC [PA1013] | -

Subsystem: Purine synthesis